Relations of Homo sapiens GRXCR2 in Comparative Toxicogenomics Database, through Pathway Commons

GRXCR2 is affected by benzo[a]pyrene [PMID 27901495].